Relations of Homo sapiens MGAT2 in Comparative Toxicogenomics Database, through Pathway Commons
Gene-to-gene relations here were derived automatically, often by joining two papers through a shared chemical. They need not mean that one gene acts on the other.

MGAT2 has its expression controlled by INS [PMID 28628672].
MGAT2 is affected by 2,3-dimethoxynaphthalene-1,4-dione [PMID 17547211]; 3-isobutyl-1-methyl-7H-xanthine [PMID 28628672]; Delta(9)-tetrahydrocannabinol [PMID 29691375]; Mercury [PMID 17547211]; N-nitrosodimethylamine [PMID 17547211]; Silver [PMID 26014281, 27131904]; alpha phellandrene [PMID 25075043]; antimony(0) [PMID 17547211]; aristolochic acid A [PMID 33212167]; atrazine [PMID 22378314]; bisphenol A [PMID 29275510]; bisphenol F [PMID 28628672]; butan-1-ol [PMID 29432896]; cadmium atom [PMID 17547211, 35301059]; cadmium dichloride [PMID 17547211, 33453195]; chromium atom [PMID 17547211]; cisplatin [PMID 21858171]; copper(II) sulfate [PMID 19549813]; cyclosporin A [PMID 25562108, 27989131]; dexamethasone [PMID 28628672]; dipotassium bis[mu-tartrato(4-)]diantimonate(2-) trihydrate [PMID 17547211]; ethanol [PMID 29432896]; indometacin [PMID 28628672]; isobutanol [PMID 29432896]; lycopene [PMID 16886892].
MGAT2 is affected by methyl methanesulfonate [PMID 23649840]; nickel atom [PMID 24768652, 25583101]; phenol [PMID 17547211]; piroxicam [PMID 21858171]; potassium dichromate [PMID 17547211]; urethane [PMID 28818685]; valproic acid [PMID 23179753, 29154799].